Automatic matches of the figure's words to Homo sapiens gene names (unchecked): SFRP2, FZD5, NFATC3, TEC
Automatic matches of the figure's words to Mus musculus gene names (unchecked): Sfrp2, Fzd5, Nfatc3, Tec

Caption: SFRP2 overexpression in tumor endothelium leads to enhanced tumor angiogenesis via the Wnt/Ca2+signaling pathway. SFRP2 is overexpressed on tumor endothelial cells (TEC) in several types of cancer. SFRP2 can directly bind to an FzD5 receptor, activating the Wnt/Ca2+pathway. Eventually, the transcription factor NFATc3 will activate several gene transcription events, leading to enhanced tumor angiogenesis. This figure was prepared using Servier Medical Art under a Creative Commons Attribution 3.0 Unported License
Paper: Secreted frizzled-related protein 2: a key player in noncanonical Wnt signaling and tumor angiogenesis. Karlijn van Loon, et al. Cancer Metastasis Rev. 2021;40(1):191-203. PMC7897195, F4
Pathway figure: SFRP2 overexpression in tumor endothelium leads to enhanced tumor angiogenesis via the Wnt/Ca2+signaling pathway
